Thymine
Azumapecten farreri, Comparative Toxicogenomics Database, MeSH D013941

Effects on cell and tissue processes:
- [sodium arsenite affects thymine metabolic process] which results in increased abundance of Thymine, in Gills (PMID 36459772)
